HAND2 (heart and neural crest derivatives expressed 2)
Signalling relations curated in SPIKE. Organism: Homo sapiens.

Upstream: mir-1 inhibits (-) HAND2 [Zhao 2005, PMID 15951802]
Interacts with: COPS5 (IP) [PMID 16713569]; CENPB (IP) [PMID 16713569]